Category: Vesicular glutamate transporters (VGLUTs)
Organism: Homo sapiens
Source: scConnect, family

Members (3):
SLC17A6, SLC17A7, SLC17A8